(LRha)1 (LXyl3Me)1
KEGG glycan G09812

Properties
- Mass: 310.3
- Composition: (LRha)1 (LXyl3Me)1

Cross-references
- CCSD
- GlyTouCan: G59743MW
- JCGGDB: JCGG-STR014963
